One subsystem of Published model iMO1056, a genome-scale metabolic model of Pseudomonas aeruginosa PAO1: 4 reactions.
The model file names no subsystems; reactions are grouped by the subsystem or pathway that their identifiers have in BiGG, VMH, KEGG or MetaCyc, so a group may be only a fragment of its pathway.

Boundary reactions, cytosol, closed by default: K+; Menaquinone 8; Thiamine diphosphate.
Boundary reactions, cytosol, leaves the system: Trehalose.

Subsystem: Intracellular demand